# dimethylallyl-diphosphate:all-trans-lycopene dimethylallyltransferase (hydrating, nonaflavuxanthin-forming)
KEGG reaction R12283

## Equation
Dimethylallyl diphosphate + Lycopene + Acceptor + H2O <=> Nonaflavuxanthin + Reduced acceptor + Diphosphate

## Compounds
  H2O (C00001, H2O)
  Diphosphate (C00013, H4P2O7)
  Acceptor (C00028)
  Reduced acceptor (C00030)
  Dimethylallyl diphosphate (C00235, C5H12O7P2)
  Lycopene (C05432, C40H56)
  Nonaflavuxanthin (C22056, C45H64O)

## Substrate-product pairs
  Lycopene / Nonaflavuxanthin (RC02386)

## Enzymes
  lycopene elongase/hydratase (flavuxanthin-forming) (EC 2.5.1.149)

## Orthologs
  lycopene elongase/hydratase (flavuxanthin-forming) (crtEb, K23155)
